Organism: Novosphingobium aromaticivorans (strain ATCC 700278 / DSM 12444 / CCUG 56034 / CIP 105152 / NBRC 16084 / F199)

Member: D-alanine--D-alanine ligase, gene ddl (Saro_1136), UniProt Q2G992, EC 6.3.2.4
  2 D-alanine + ATP = D-alanyl-D-alanine + ADP + phosphate + H(+) [RHEA:11224]
  Cofactors: Mg(2+), Mn(2+)
  Location: Cytoplasm
  Function: Cell wall formation.
  Evidence for the pathway: by sequence model
Member: Phospho-N-acetylmuramoyl-pentapeptide-transferase, gene mraY (Saro_1130), UniProt Q2G998, EC 2.7.8.13
  UDP-N-acetyl-alpha-D-muramoyl-L-alanyl-gamma-D-glutamyl-meso-2,6-diaminopimeloyl-D-alanyl-D-alanine + di-trans,octa-cis-undecaprenyl phosphate = di-trans,octa-cis-undecaprenyl diphospho-N-acetyl-alpha-D-muramoyl-L-alanyl-D-glutamyl-meso-2,6-diaminopimeloyl-D-alanyl-D-alanine + UMP [RHEA:28386]
  Cofactors: Mg(2+)
  Location: Cell inner membrane; Multi-pass membrane protein
  Evidence for the pathway: by sequence model
Member: UDP-N-acetylglucosamine 1-carboxyvinyltransferase, gene murA (Saro_0449), UniProt Q2GB76, EC 2.5.1.7
  phosphoenolpyruvate + UDP-N-acetyl-alpha-D-glucosamine = UDP-N-acetyl-3-O-(1-carboxyvinyl)-alpha-D-glucosamine + phosphate [RHEA:18681]
  Location: Cytoplasm
  Function: Cell wall formation. Adds enolpyruvyl to UDP-N-acetylglucosamine.
  Evidence for the pathway: by sequence model
Member: UDP-N-acetylenolpyruvoylglucosamine reductase, gene murB (Saro_1135), UniProt Q2G993, EC 1.3.1.98
  UDP-N-acetyl-alpha-D-muramate + NADP(+) = UDP-N-acetyl-3-O-(1-carboxyvinyl)-alpha-D-glucosamine + NADPH + H(+) [RHEA:12248]
  Cofactors: FAD
  Location: Cytoplasm
  Function: Cell wall formation.
  Evidence for the pathway: by sequence model
Member: UDP-N-acetylmuramate--L-alanine ligase, gene murC (Saro_1134), UniProt Q2G994, EC 6.3.2.8
  UDP-N-acetyl-alpha-D-muramate + L-alanine + ATP = UDP-N-acetyl-alpha-D-muramoyl-L-alanine + ADP + phosphate + H(+) [RHEA:23372]
  Location: Cytoplasm
  Evidence for the pathway: by sequence model
Member: UDP-N-acetylmuramoylalanine--D-glutamate ligase, gene murD (Saro_1131), UniProt Q2G997, EC 6.3.2.9
  UDP-N-acetyl-alpha-D-muramoyl-L-alanine + D-glutamate + ATP = UDP-N-acetyl-alpha-D-muramoyl-L-alanyl-D-glutamate + ADP + phosphate + H(+) [RHEA:16429]
  Location: Cytoplasm
  Function: Cell wall formation. Catalyzes the addition of glutamate to the nucleotide precursor UDP-N-acetylmuramoyl-L-alanine (UMA).
  Evidence for the pathway: by sequence model
Member: UDP-N-acetylglucosamine--N-acetylmuramyl-(pentapeptide) pyrophosphoryl-undecaprenol N-acetylglucosamine transferase, gene murG (Saro_1133), UniProt Q2G995, EC 2.4.1.227
  di-trans,octa-cis-undecaprenyl diphospho-N-acetyl-alpha-D-muramoyl-L-alanyl-D-glutamyl-meso-2,6-diaminopimeloyl-D-alanyl-D-alanine + UDP-N-acetyl-alpha-D-glucosamine = di-trans,octa-cis-undecaprenyl diphospho-[N-acetyl-alpha-D-glucosaminyl-(1->4)]-N-acetyl-alpha-D-muramoyl-L-alanyl-D-glutamyl-meso-2,6-diaminopimeloyl-D-alanyl-D-alanine + UDP + H(+) [RHEA:31227]
  Location: Cell inner membrane; Peripheral membrane protein; Cytoplasmic side
  Evidence for the pathway: by sequence model

Pathway: peptidoglycan biosynthesis (cell wall biogenesis) in Novosphingobium aromaticivorans (strain ATCC 700278 / DSM 12444 / CCUG 56034 / CIP 105152 / NBRC 16084 / F199).
